Reaction: Sugar + a thiol = Thioglucoside + H2O
Not balanced or not checked.
Compounds:
- Sugar (MNXM3094; keggC:C11477)
- a thiol (MNXM54; chebi:29256), H4S*, charge 0, SMILES [H]S[*]([H])([H])[H]
- Thioglucoside (MNXM732626; keggC:C02085), C6H11O5S*, charge 0, SMILES [*]S[C@@H]1O[C@H](CO)[C@@H](O)[C@H](O)[C@H]1O
- H2O (WATER; mnx:WATER), H2O, charge 0, SMILES [H]O[H]

The same reaction in each source database:
- KEGG: Thioglucoside + H2O <=> Thiol + Sugar
- ModelSEED: H2O + Thioglucoside = Thiol + Sugar

Names: thioglucoside glucohydrolase; Thioglucoside glucohydrolase; R01237; thioglucosidase
EC numbers: 3.2.1.147 (thioglucosidase)
Source identifiers: KEGG R01237, ModelSEED rxn05945
MetaNetX MNXR147190
